Organism: Homo sapiens

Complexes listed under this subunit:
box C/D snoRNP complex: FBLL1, [this subunit], FBL, SNU13, NOP58 [Compleat; PMID 12215523]
box C/D snoRNP complex: [this subunit], FBL x2, SNU13 x2, NOP58 [Compleat, ComplexPortal; PMID 36741964, 39000310, 12007400, 39570315, 14755292, 17636026]
Box C/D snoRNA-Guided RNP methyltransferase complex, FBLL1 variant: FBLL1 x2, [this subunit], SNU13 x2, NOP58 [ComplexPortal; PMID 36741964, 39000310, 12007400, 39570315, 14755292]

Subunit: NOP56